MNXR184003: reaction in the MetaNetX namespace

Reaction: aldehydo-D-glucose [side 1] + H(+) [side 2] + N(pros)-phospho-L-histidine residue [side 2] = aldehydo-D-glucose 6-phosphate [side 2] + Protein-Histidines [side 2]
Mass and charge balanced. Transport between compartments.

The same reaction in each source database:
- ModelSEED rxn41355: D-Glucose [outside] + PTSH-PHOSPHORYLATED [inside] = Aldohexose 6-phosphate [inside] + Protein-Histidines [inside]
